Malondialdehyde
Danio rerio, Comparative Toxicogenomics Database, MeSH D008315

Effects on cell and tissue processes:
- [2-amino-3-methylimidazo(4,5-f)quinoline results in increased detection of oxidative stress] which results in increased abundance of Malondialdehyde, in Liver (PMID 34563632)
- [[Acetic Acid affects detection of oxidative stress] which results in decreased lipid oxidation] which results in decreased abundance of Malondialdehyde, in Brain (PMID 37683694)
- [arsenite affects detection of oxidative stress] which results in decreased abundance of Malondialdehyde, in Gills (PMID 32464441)
- [arsenite results in increased detection of oxidative stress] which results in increased abundance of Malondialdehyde, in Embryo, Nonmammalian (PMID 31408795)
- [[azo rubin S co-treated with bisphenol A] results in increased detection of oxidative stress] which results in increased abundance of Malondialdehyde, in Embryo, Nonmammalian (PMID 38992409)
- [Benomyl results in increased detection of oxidative stress] which results in increased abundance of Malondialdehyde, in Embryo, Nonmammalian (PMID 36471152)
- Benzoic Acid inhibits the reaction [[Valproic Acid results in increased detection of oxidative stress] which results in increased abundance of Malondialdehyde], in Embryo, Nonmammalian (PMID 38888055)
- [bifenthrin affects detection of oxidative stress] which results in decreased abundance of Malondialdehyde, in Embryo, Nonmammalian (PMID 34979316)
- bifenthrin affects the reaction [[tebuconazole affects detection of oxidative stress] which results in decreased abundance of Malondialdehyde], in Embryo, Nonmammalian (PMID 34979316)
- [bisphenol A results in increased detection of oxidative stress] which results in increased abundance of Malondialdehyde, in Embryo, Nonmammalian (PMID 38992409)
- [Cadmium results in increased detection of oxidative stress] which results in increased abundance of Malondialdehyde, in Brain (PMID 27642707)
- [Cadmium results in increased detection of oxidative stress] which results in increased abundance of Malondialdehyde, in Liver (PMID 27642707)
- [cyanoginosin LR affects detection of oxidative stress] which affects the abundance of Malondialdehyde, in Intestines (PMID 34438504)
- [cyhalofop-butyl results in increased detection of oxidative stress] which results in increased abundance of Malondialdehyde, in Embryo, Nonmammalian (PMID 39929341)
- [ethyl 5-(4,6-dimethoxypyrimidin-2-ylcarbamoylsulfamoyl)-1-methylpyrazole-4-carboxylate results in increased detection of oxidative stress] which results in increased abundance of Malondialdehyde, in Embryo, Nonmammalian (PMID 36195270)
- Glyphosate affects the reaction [[cyanoginosin LR affects detection of oxidative stress] which affects the abundance of Malondialdehyde], in Intestines (PMID 34438504)
- [isoliquiritigenin results in increased detection of oxidative stress] which results in increased abundance of Malondialdehyde, in Embryo, Nonmammalian (PMID 36617718)
- Morphine inhibits the reaction [[Pentylenetetrazole results in increased detection of oxidative stress] which results in increased abundance of Malondialdehyde], in Embryo, Nonmammalian (PMID 35866229)
- [Okadaic Acid results in increased detection of oxidative stress] which results in increased abundance of Malondialdehyde, in Embryo, Nonmammalian (PMID 35577138)
- [Oxytetracycline results in increased detection of oxidative stress] which results in increased abundance of Malondialdehyde, in Liver (PMID 37027337)
- [Oxytetracycline results in increased detection of oxidative stress] which results in increased abundance of Malondialdehyde, in Intestines (PMID 37027337)
- [pendimethalin results in increased detection of oxidative stress] which results in increased abundance of Malondialdehyde, in Embryo, Nonmammalian (PMID 34280841)
- [Pentylenetetrazole results in increased detection of oxidative stress] which results in increased abundance of Malondialdehyde, in Embryo, Nonmammalian (PMID 35866229)
- Rotenone inhibits the reaction [[[Acetic Acid affects detection of oxidative stress] which results in decreased lipid oxidation] which results in decreased abundance of Malondialdehyde], in Brain (PMID 37683694)
- [[Rotenone results in increased detection of oxidative stress] which results in increased lipid oxidation] which results in increased abundance of Malondialdehyde, in Brain (PMID 37683694)
- [[[sodium arsenite results in increased abundance of Arsenic] co-treated with [Polystyrenes results in increased abundance of Microplastics analog]] results in increased detection of oxidative stress] which results in increased abundance of Malondialdehyde, in Intestines (PMID 38135083)
- [sulfometuron methyl results in increased detection of oxidative stress] which results in increased abundance of Malondialdehyde, in Embryo, Nonmammalian (PMID 34082241)
- [tebuconazole affects detection of oxidative stress] which results in decreased abundance of Malondialdehyde, in Embryo, Nonmammalian (PMID 34979316)
- tebuconazole affects the reaction [[bifenthrin affects detection of oxidative stress] which results in decreased abundance of Malondialdehyde], in Embryo, Nonmammalian (PMID 34979316)
- [trifloxystrobin affects detection of oxidative stress] which results in decreased abundance of Malondialdehyde, in Embryo, Nonmammalian (PMID 37011514)
- Valproic Acid inhibits the reaction [[Pentylenetetrazole results in increased detection of oxidative stress] which results in increased abundance of Malondialdehyde], in Embryo, Nonmammalian (PMID 35866229)
- [Valproic Acid results in increased detection of oxidative stress] which results in increased abundance of Malondialdehyde, in Embryo, Nonmammalian (PMID 38888055)
- [[Zearalenone co-treated with trifloxystrobin] affects detection of oxidative stress] which results in decreased abundance of Malondialdehyde, in Embryo, Nonmammalian (PMID 37011514)
- [1-Methyl-4-phenyl-1,2,3,6-tetrahydropyridine affects lipid catabolic process] which results in increased abundance of Malondialdehyde, in Embryo, Nonmammalian (PMID 32147576)
- 2-amino-4-(3,4-(methylenedioxy)benzylamino)-6-(3-methoxyphenyl)pyrimidine inhibits the reaction [[[oxadiazon co-treated with butachlor] affects lipid catabolic process] which results in increased abundance of Malondialdehyde], in Embryo, Nonmammalian (PMID 32504889)
- [Afatinib affects lipid catabolic process] which results in increased abundance of Malondialdehyde, in Body Regions (PMID 33571620)
- [[Arsenic Trioxide results in increased abundance of Arsenic] which affects lipid catabolic process] which results in increased abundance of Malondialdehyde, in Liver (PMID 31195325)
- astaxanthine inhibits the reaction [[lenvatinib affects lipid catabolic process] which results in increased abundance of Malondialdehyde], in Liver (PMID 34534561)
- astaxanthine inhibits the reaction [[[oxadiazon co-treated with butachlor] affects lipid catabolic process] which results in increased abundance of Malondialdehyde], in Embryo, Nonmammalian (PMID 32504889)
- [bisphenol A affects lipid catabolic process] which results in increased abundance of Malondialdehyde, in Embryo, Nonmammalian (PMID 34679774)
- [bisphenol A results in increased lipid catabolic process] which results in increased abundance of Malondialdehyde, in Liver (PMID 31352104)
- brusatol inhibits the reaction [Rosmarinic Acid inhibits the reaction [[1-Methyl-4-phenyl-1,2,3,6-tetrahydropyridine affects lipid catabolic process] which results in increased abundance of Malondialdehyde]], in Embryo, Nonmammalian (PMID 32147576)
- [butylbenzyl phthalate affects lipid catabolic process] which results in increased abundance of Malondialdehyde, in Embryo, Nonmammalian (PMID 34933018)
- [clethodim affects lipid catabolic process] which results in increased abundance of Malondialdehyde, in Embryo, Nonmammalian (PMID 30517881)
- [dichlorfop-methyl affects lipid catabolic process] which results in increased abundance of Malondialdehyde, in Embryo, Nonmammalian (PMID 31935613)
- [[famoxadone co-treated with 2-cyano-N-((ethylamino)carbonyl)-2-(methoxyimino)acetamide] affects lipid catabolic process] which results in increased abundance of Malondialdehyde, in Embryo, Nonmammalian (PMID 31931321)
- [fenbuconazole affects lipid catabolic process] which results in increased abundance of Malondialdehyde, in Embryo, Nonmammalian (PMID 35218879)
- fullerene C60 inhibits the reaction [[dichlorfop-methyl affects lipid catabolic process] which results in increased abundance of Malondialdehyde], in Embryo, Nonmammalian (PMID 31935613)
- [Gefitinib affects lipid catabolic process] which results in increased abundance of Malondialdehyde, in Body Regions (PMID 33571620)
- [Glyphosate affects lipid catabolic process] which results in increased abundance of Malondialdehyde, in Brain (PMID 33220538)
- [iprodione affects lipid catabolic process] which results in increased abundance of Malondialdehyde, in Embryo, Nonmammalian (PMID 32829219)
- [lenvatinib affects lipid catabolic process] which results in increased abundance of Malondialdehyde, in Liver (PMID 34534561)
- [[nickel chloride results in increased abundance of Nickel] which results in increased lipid catabolic process] which results in increased abundance of Malondialdehyde, in Intestines (PMID 31708531)
- [nonylphenol affects lipid catabolic process] which results in increased abundance of Malondialdehyde, in Liver (PMID 34843692)
- [Okadaic Acid affects lipid catabolic process] which results in increased abundance of Malondialdehyde, in Embryo, Nonmammalian (PMID 35577138)
- [[oxadiazon co-treated with butachlor] affects lipid catabolic process] which results in increased abundance of Malondialdehyde, in Embryo, Nonmammalian (PMID 32504889)
- [pyrachlostrobin affects lipid catabolic process] which results in increased abundance of Malondialdehyde, in Embryo, Nonmammalian (PMID 33548355)
- Quercetin inhibits the reaction [[Thioacetamide affects lipid catabolic process] which results in increased abundance of Malondialdehyde], in Body Regions (PMID 34227734)
- Rosmarinic Acid inhibits the reaction [[1-Methyl-4-phenyl-1,2,3,6-tetrahydropyridine affects lipid catabolic process] which results in increased abundance of Malondialdehyde], in Embryo, Nonmammalian (PMID 32147576)
- [sanguinarine affects lipid catabolic process] which results in increased abundance of Malondialdehyde, in Embryo, Nonmammalian (PMID 34252508)
- [[Sodium Fluoride results in increased abundance of Fluorides] which affects lipid catabolic process] which results in increased abundance of Malondialdehyde, in Liver (PMID 31195325)
- [spinetoram affects lipid catabolic process] which results in increased abundance of Malondialdehyde, in Embryo, Nonmammalian (PMID 31786342)
- [Thioacetamide affects lipid catabolic process] which results in increased abundance of Malondialdehyde, in Body Regions (PMID 34227734)
- [trifloxystrobin affects lipid catabolic process] which results in increased abundance of Malondialdehyde, in Embryo, Nonmammalian (PMID 33548355)
- [1,1-bis(4-hydroxyphenyl)-2,2-dichloroethylene affects lipid oxidation] which results in increased abundance of Malondialdehyde, in Tissues (PMID 36497860)
- [2,4-Dichlorophenoxyacetic Acid results in increased lipid oxidation] which results in increased abundance of Malondialdehyde, in Embryo, Nonmammalian (PMID 28002765)
- [2-chloro-N-(4-chlorobiphenyl-2-yl)nicotinamide results in increased lipid oxidation] which results in increased abundance of Malondialdehyde, in Embryo, Nonmammalian (PMID 31545217)
- [4,4'-bisphenol F results in increased lipid oxidation] which results in increased abundance of Malondialdehyde, in Embryo, Nonmammalian (PMID 29195089)
- Acetic Acid inhibits the reaction [[Rotenone results in increased lipid oxidation] which results in increased abundance of Malondialdehyde], in Brain (PMID 37683694)
- [Acetic Acid results in decreased lipid oxidation] which results in decreased abundance of Malondialdehyde, in Brain (PMID 37683694)
- [Aluminum Chloride results in increased lipid oxidation] which results in increased abundance of Malondialdehyde, in Brain (PMID 35843305)
- [[Amoxicillin co-treated with Arsenic Trioxide] results in increased lipid oxidation] which results in increased abundance of Malondialdehyde, in Kidney (PMID 39910692)
- [[Amoxicillin co-treated with Sodium Fluoride] results in increased lipid oxidation] which results in increased abundance of Malondialdehyde, in Kidney (PMID 39910692)
- [Amoxicillin results in increased lipid oxidation] which results in increased abundance of Malondialdehyde, in Kidney (PMID 39910692)
- [apatinib affects lipid oxidation] which results in decreased abundance of Malondialdehyde, in Embryo, Nonmammalian (PMID 37551640)
- [[Arsenic co-treated with Lead] results in increased lipid oxidation] which results in increased abundance of Malondialdehyde, in Liver (PMID 39988223)
- [Arsenic results in increased lipid oxidation] which results in increased abundance of Malondialdehyde, in Intestines (PMID 39603049)
- [Arsenic Trioxide co-treated with Sodium Fluoride] promotes the reaction [[Amoxicillin results in increased lipid oxidation] which results in increased abundance of Malondialdehyde], in Kidney (PMID 39910692)
- Arsenic Trioxide promotes the reaction [[[Amoxicillin co-treated with Sodium Fluoride] results in increased lipid oxidation] which results in increased abundance of Malondialdehyde], in Kidney (PMID 39910692)
- [Arsenic Trioxide results in increased abundance of Arsenic] promotes the reaction [[[potassium chromate(VI) results in increased abundance of Chromium] which results in increased lipid oxidation] which results in increased abundance of Malondialdehyde], in Liver (PMID 38402821)
- [[Arsenic Trioxide results in increased abundance of Arsenic] which results in increased lipid oxidation] which results in increased abundance of Malondialdehyde, in Liver (PMID 38402821)
- Benzoic Acid inhibits the reaction [[Valproic Acid results in increased lipid oxidation] which results in increased abundance of Malondialdehyde], in Embryo, Nonmammalian (PMID 38888055)
- [Bilirubin affects lipid oxidation] which results in decreased abundance of Malondialdehyde, in Embryo, Nonmammalian (PMID 38342443)
- [bis(8-quinolinolato)copper(II) results in increased lipid oxidation] which results in increased abundance of Malondialdehyde, in Embryo, Nonmammalian (PMID 30878792)
- [bisphenol AF affects lipid oxidation] which results in increased abundance of Malondialdehyde, in Embryo, Nonmammalian (PMID 37423901)
- [bisphenol A results in decreased lipid oxidation] which results in decreased abundance of Malondialdehyde, in Tissues (PMID 27750016)
- [bisphenol A results in increased lipid oxidation] which results in increased abundance of Malondialdehyde, in Embryo, Nonmammalian (PMID 29195089)
- [bisphenol F affects lipid oxidation] which results in increased abundance of Malondialdehyde, in Tissues (PMID 36497860)
- [bisphenol S affects lipid oxidation] which results in increased abundance of Malondialdehyde, in Tissues (PMID 36497860)
- [bisphenol S results in increased lipid oxidation] which results in increased abundance of Malondialdehyde, in Embryo, Nonmammalian (PMID 29195089)
- [bisphenol Z affects lipid oxidation] which affects the abundance of Malondialdehyde, in Tissues (PMID 36497860)
- [[Cadmium co-treated with [Polypropylenes results in increased abundance of Microplastics]] results in increased lipid oxidation] which results in increased abundance of Malondialdehyde, in Intestines (PMID 39288879)
- [[Cadmium co-treated with [Polyvinyl Chloride results in increased abundance of Microplastics]] results in increased lipid oxidation] which results in increased abundance of Malondialdehyde, in Intestines (PMID 39288879)
- [carvone results in decreased lipid oxidation] which results in decreased abundance of Malondialdehyde, in Tissues (PMID 27750016)
- [Chlorpyrifos results in increased lipid oxidation] which results in increased abundance of Malondialdehyde, in Intestines (PMID 30423371)
- [Chlorpyrifos results in increased lipid oxidation] which results in increased abundance of Malondialdehyde, in Embryo, Nonmammalian (PMID 29653490)
- [Chlorpyrifos results in increased lipid oxidation] which results in increased abundance of Malondialdehyde, in Tissues (PMID 28407539)
- Cholecalciferol inhibits the reaction [[RSL3 compound results in increased lipid oxidation] which results in increased abundance of Malondialdehyde], in Liver (PMID 38081571)
- [clethodim results in increased lipid oxidation] which results in increased abundance of Malondialdehyde, in Embryo, Nonmammalian (PMID 31541821)
- [cumene hydroperoxide results in increased lipid oxidation] which results in increased abundance of Malondialdehyde, in Tissues (PMID 27750016)
- Curcumin inhibits the reaction [[bisphenol AF affects lipid oxidation] which results in increased abundance of Malondialdehyde], in Embryo, Nonmammalian (PMID 37423901)
- [cypermethrin results in increased lipid oxidation] which results in increased abundance of Malondialdehyde, in Tissues (PMID 28407539)
- [[famoxadone co-treated with 2-cyano-N-((ethylamino)carbonyl)-2-(methoxyimino)acetamide] results in increased lipid oxidation] which results in increased abundance of Malondialdehyde, in Embryo, Nonmammalian (PMID 32961491)
- ferrostatin-1 inhibits the reaction [[RSL3 compound results in increased lipid oxidation] which results in increased abundance of Malondialdehyde], in Embryo, Nonmammalian (PMID 38081571)
- ferrostatin-1 inhibits the reaction [[RSL3 compound results in increased lipid oxidation] which results in increased abundance of Malondialdehyde], in Liver (PMID 38081571)
- [Fluconazole results in increased lipid oxidation] which results in increased abundance of Malondialdehyde, in Embryo, Nonmammalian (PMID 39828185)
- [haloxyfop-p-methyl affects lipid oxidation] which results in increased abundance of Malondialdehyde, in Embryo, Nonmammalian (PMID 36462742)
- [indene results in increased lipid oxidation] which results in increased abundance of Malondialdehyde, in Tissues (PMID 27750016)
- [Paraquat affects lipid oxidation] which results in decreased abundance of Malondialdehyde, in Brain (PMID 34623211)
- [phosphinothricin results in increased lipid oxidation] which results in increased abundance of Malondialdehyde, in Embryo, Nonmammalian (PMID 31545209)
- [Polystyrenes results in increased abundance of Microplastics analog] promotes the reaction [[Arsenic results in increased lipid oxidation] which results in increased abundance of Malondialdehyde], in Intestines (PMID 39603049)
- [[[potassium chromate(VI) results in increased abundance of Chromium] co-treated with [Arsenic Trioxide results in increased abundance of Arsenic]] results in increased lipid oxidation] which results in increased abundance of Malondialdehyde, in Liver (PMID 38402821)
- [potassium chromate(VI) results in increased abundance of Chromium] promotes the reaction [[[Arsenic Trioxide results in increased abundance of Arsenic] which results in increased lipid oxidation] which results in increased abundance of Malondialdehyde], in Liver (PMID 38402821)
- [[potassium chromate(VI) results in increased abundance of Chromium] which results in increased lipid oxidation] which results in increased abundance of Malondialdehyde, in Liver (PMID 38402821)
- [prothioconazole results in increased lipid oxidation] which results in increased abundance of Malondialdehyde, in Embryo, Nonmammalian (PMID 31574395)
- [Rotenone results in increased lipid oxidation] which results in increased abundance of Malondialdehyde, in Brain (PMID 37683694)
- [RSL3 compound results in increased lipid oxidation] which results in increased abundance of Malondialdehyde, in Embryo, Nonmammalian (PMID 38081571)
- [RSL3 compound results in increased lipid oxidation] which results in increased abundance of Malondialdehyde, in Liver (PMID 38081571)
- [Silver results in increased lipid oxidation] which results in increased abundance of Malondialdehyde, in Tissues (PMID 29283201)
- [sodium arsenite results in increased lipid oxidation] which results in increased abundance of Malondialdehyde, in Liver (PMID 26057477)
- Sodium Fluoride promotes the reaction [[[Amoxicillin co-treated with Arsenic Trioxide] results in increased lipid oxidation] which results in increased abundance of Malondialdehyde], in Kidney (PMID 39910692)
- [tributyltin results in increased lipid oxidation] which results in increased abundance of Malondialdehyde, in Ovary (PMID 38670349)
- [Valproic Acid results in increased lipid oxidation] which results in increased abundance of Malondialdehyde, in Embryo, Nonmammalian (PMID 38888055)
- [Sodium Fluoride results in increased positive regulation of reactive oxygen species biosynthetic process] which results in increased abundance of Malondialdehyde, in Liver (PMID 25798649)
- [Isoniazid results in increased reactive oxygen species biosynthetic process] which results in increased abundance of Malondialdehyde, in Embryo, Nonmammalian (PMID 28139008)
